Organism: Methylorubrum extorquens (strain ATCC 14718 / DSM 1338 / JCM 2805 / NCIMB 9133 / AM1) (Methylobacterium extorquens)

Member: Amicyanin-alpha, gene mauC (MexAM1_META1p2774), UniProt P04172
  Cofactors: Cu cation
  Location: Periplasm
  Function: Primary acceptor of electrons from methylamine dehydrogenase. Passes those electrons on either a soluble cytochrome c or to pseudoazurin.
Member: Methylamine utilization protein MauD, gene mauD (MexAM1_META1p2772), UniProt Q49126
  Location: Membrane; Single-pass membrane protein
  Function: May be specifically involved in the processing, transport, and/or maturation of the MADH beta-subunit.
Member: Methylamine utilization protein MauE, gene mauE (MexAM1_META1p2771), UniProt Q49125
  Location: Cell membrane; Multi-pass membrane protein
  Function: May be specifically involved in the processing, transport, and/or maturation of the MADH beta-subunit.
Member: Methylamine utilization protein MauF, gene mauF (MexAM1_META1p2769), UniProt Q49123
  Location: Cell membrane; Multi-pass membrane protein
Member: Methylamine utilization protein MauG, gene mauG (MexAM1_META1p2776), UniProt Q49128, EC 1.-.-.-
  Location: Periplasm
  Function: Involved in methylamine metabolism. Essential for the maturation of the beta subunit of MADH, presumably via a step in the biosynthesis of tryptophan tryptophylquinone (TTQ), the cofactor of MADH.
Member: Methylamine utilization protein MauJ, gene mauJ (MexAM1_META1p2775), UniProt Q49127
Member: Methylamine utilization protein MauL, gene mauL (MexAM1_META1p2777), UniProt Q49129
  Function: Probably involved in TTQ prosthetic group biosynthesis.
Member: Methylamine utilization ferredoxin-type protein MauM, gene mauM (MexAM1_META1p2778), UniProt Q49130
  Function: Involved in electron transfer.
Member: Methylamine utilization ferredoxin-type protein MauN, gene mauN (MexAM1_META1p2779), UniProt Q49131
  Function: Involved in electron transfer.

Sub-pathway: formaldehyde from methylamine
Step 1 of 1: Methylamine dehydrogenase light chain, gene mauA (MexAM1_META1p2773), UniProt P00372, EC 1.4.9.1
  2 oxidized [amicyanin] + methylamine + H2O = 2 reduced [amicyanin] + formaldehyde + NH4(+) + 2 H(+) [RHEA:30207]
  Cofactors: tryptophan tryptophylquinone residue
  Location: Periplasm
  Function: Methylamine dehydrogenase carries out the oxidation of methylamine. Electrons are passed from methylamine dehydrogenase to amicyanin.

Pathway: methylamine degradation (one-carbon metabolism) in Methylorubrum extorquens (strain ATCC 14718 / DSM 1338 / JCM 2805 / NCIMB 9133 / AM1) (Methylobacterium extorquens).
